EC 4.2.3.205: sodorifen synthase (BRENDA)
MetaCyc pathways: sodorifen biosynthesis

Von Reuss, S.; Domik, D.; Lemfack, M.; Magnus, N.; Kai, M.; Weise, T.; Piechulla, B. Sodorifen biosynthesis in the rhizobacterium Serratia plymuthica involves methylation and cyclization of MEP-derived farnesyl pyrophosphate by a SAM-dependent C-methyltransferase (2018), J. Am. Chem. Soc., 140, 11855-11862 .
Organisms: Serratia plymuthica, Serratia plymuthica 4Rx13
Substrates and products: pre-sodorifen diphosphate -> sodorifen + diphosphate [Serratia plymuthica, Serratia plymuthica 4Rx13]
Function: physiological function (Serratia plymuthica C-methyltransferase and sodorifen terpene cyclase act sequentially to convert farnesyl phosphate into sodorifen via a pre-sodorifen diphosphate intermediate) [Serratia plymuthica]
Names used: sodorifen terpene cyclase [Serratia plymuthica]; SOD_c20750 [Serratia plymuthica]

Duell, E.; DAgostino, P.; Shapiro, N.; Woyke, T.; Fuchs, T.; Gulder, T. Direct pathway cloning of the sodorifen biosynthetic gene cluster and recombinant generation of its product in E. coli (2019), Microb. Cell Fact., 18, 32 .
Organisms: Serratia plymuthica, Serratia plymuthica WS3236
Substrates and products: pre-sodorifen diphosphate -> sodorifen + diphosphate [Serratia plymuthica, Serratia plymuthica WS3236]
Cloning: expression in Escherichia coli [Serratia plymuthica]
Application: synthesis expression of the sodorifen biosynthetic gene clusterSodABCD in Escherichia coli with a very low volatile organic compound background leads to a significant increase in both sodorifen product yield and purity compared to the native producer [Serratia plymuthica]
Names used: sodD [Serratia plymuthica]